Caption: A Schematic Representation of MDMA’s Sites of Action in Frontal Cortex. This figure summarizes the effects of a single-dose (15 mg/kg, intraperitoneal) 3,4-methylenedioxymethamphetamine (MDMA) administration 3 weeks earlier on the frontal cortex (FC) of Dark Agouti rats and provides a hypothetical framework. On one hand, neurons of neuronal networks within this region seem to suffer wide-scale downregulations (marked with numbers in blue circles in the neuron on the right hand side) in their basic functions, like transport processes, chromatin maintenance and protein synthesis and localization, as a possible consequence of MDMA’s free radical producing and hyperthermic effects. Since the downregulated processes would be important mechanisms for neuronal survival, neuronal networks might suffer from the loss of basic functions of individual cells. As compensation on a network basis, upregulations of the long-term potentiation (LTP) genes (like Camk2g calcium/calmodulin dependent kinase subunit and NMDA-receptor subunit Grin2b, marked by numbers in red circles in the neuron on the left hand side) along with pathway level upregulations suggest a possible ongoing recovery (as shown in bottom right). Please, note, changes represent mRNA level up/downregulations, no protein levels were measured
Paper: Gene expression analysis indicates reduced memory and cognitive functions in the hippocampus and increase in synaptic reorganization in the frontal cortex 3 weeks after MDMA administration in Dark Agouti rats. Peter Petschner, et al. BMC Genomics. 2018;19:580. PMC6090855, F4
Pathway figure: A Schematic Representation of MDMA’s Sites of Action in Frontal Cortex
